Ortholog: outer membrane protein HopB/AlpB
KEGG ortholog K15844
Symbol: hopB, alpB

[Pathways]
* Epithelial cell signaling in Helicobacter pylori infection (map05120)
